Annexin A5 (gene ANXA5, UniProt P81287, BMDBP02782)

Organism: Bos taurus
Type: enzyme
General function: Involved in calcium ion binding
Specific function: This protein is an anticoagulant protein that acts as an indirect inhibitor of the thromboplastin-specific complex, which is involved in the blood coagulation cascade.

Associated metabolites:
Calcium